BMS1: innate immunity interactions
Curated in InnateDB. Organism: Homo sapiens.

- BMS1 interacts with CREB1 (physical association; BMS1 dna). chromatin immunoprecipitation array, lymphocyte, chronic myeloid leukemia cell line, PMID 18160048
- RNF2 interacts with BMS1 (physical association). anti bait coimmunoprecipitation, epithelial cell, prostate gland, PMID 24457600; affinity chromatography technology, PMID 24457600